spaca4l (ZFIN:ZDB-GENE-101011-2)
Organism: Danio rerio
Type: Gene Ontology causal activity model

Annotated activities:
- spaca4l acts causally upstream of or within spermatid development [PMID 19936986]